Map1lc3a (MGI:MGI:1915661)
Organism: Mus musculus
Type: Gene Ontology causal activity model

Annotated activities:
- Map1lc3a has microtubule binding [sequence orthology: GO_REF:0000008]
- Map1lc3a acts causally upstream of or within autophagy of mitochondrion [sequence orthology: GO_REF:0000008]
Other statements:
- Map1lc3a (located in autolysosome) [sequence orthology: PMID 25327288]
- Map1lc3a (located in autophagosome (part of liver)) [direct assay: PMID 22496425]
- Map1lc3a (located in autophagosome (part of myotube)) [direct assay: PMID 24713655]
- Map1lc3a (located in autophagosome membrane (part of fibroblast)) [direct assay: PMID 21220506]
- Map1lc3a (located in autophagosome) [sequence orthology: PMID 22456507]
- Map1lc3a (located in microtubule cytoskeleton) [sequence orthology: GO_REF:0000008]